ferritin iron storage protein (cytoplasmic) (ftnA, PA4235)

Organism: Pseudomonas aeruginosa PAO1
General function: response to stimulus, iron ion transport, intracellular sequestering of iron ion, cellular iron ion homeostasis
Specific function: ferric iron binding

Reactions:
Oxygen + 4 Fe2+ + 4 Hydrogen ion <=> 4 Fe3+ + 2 Water

Metabolites:
Fe3+; Hydrogen ion; Iron; Oxygen; Water

Gene Ontology:
Function: ferric iron binding
Process: response to stimulus; iron ion transport; intracellular sequestering of iron ion; cellular iron ion homeostasis